Genes and complexes involved in the DNA repair pathways
Homo sapiens pathway, WikiPathways WP4946
Classified as: DNA repair pathway

Genes and complexes involved in DNA repair pathways: mismatch repair, non-homologous end-joining, alternative end-joining, trans-lesion synthesis, nucleotide excision repair, base excision repair, homologous recombination repair, and the Fanconi anemia pathway.


Also drawn, without a connecting line: [DNA repair pathways]; PCNA; MRE11; XRS2; MGMT; PRKDC; TERF2; RAD50; RAP1A; Methyl-guanine DNA methyltransferase (MGMT); Alternative end-joining (Alt-EJ); DCLRE1C; NHEJ1; LIG4; POLL; POLM; WRN; BRCA2; MRE11A; NBN; RPA1; Fanconi Anemia Pathway (FA); POLB; LIG1; EXO1; MLH1; PMS2; CHEK1; ATR; CCNH; RBX1; CDK7; RAD51C; CETN2; MNAT1; FAN1; H2AX; SMUG1; MBD4; MUTYH; TDG; HMGB1; MPG; XRCC1; FEN1; PNKP; NTHL1; UNG; OGG1

Genes and proteins (119): ATM, ATR, RPA1, RPA2, RPA3, RFC1, MSH2, MSH3, MSH6, RFC2, RFC3, RFC4, RFC5, EXO1, PCNA, MLH1, PMS2, POLE, POLE2, POLE3, POLE4, POLD1, POLD2, POLD3, POLD4, LIG1, RBX1, DDB1, DDB2, CUL4A, CUL4B, XPC, XPA, RAD23A, RAD23B, CETN2, ERCC1, ERCC2, ERCC3, ERCC4, ERCC5, ERCC6, ERCC8, CDK7, MNAT1, CCNH, GTF2H5, GTF2H2, GTF2H1, GTF2H3, GTF2H4, XRCC4, XRCC5, XRCC6, WRN, PRKDC, DCLRE1C, POLM, POLL, LIG4, NHEJ1, OGG1, NTHL1, NEIL2, NEIL3, APEX1, APEX2, PNKP, XRCC1, POLB, PARP1, PARP2, HMGB1, LIG3, UNG, SMUG1, MUTYH, MPG, MBD4, TDG, FEN1, NBN, MRE11, BRCA2, RAD50, RAD51, RAD52, RAD54B, FANCA, FANCD2, LOC105376156, PALB2, FANCM, FANCL, BRIP1, FANCI, FANCG, FANCF, FANCE, FANCB, FAAP24, FAAP100, CENPS, CENPX, FAN1, USP1, WDR48, CHEK1, H2AX, BRCA1, RAD51C, TERF2, RAP1A, REV3L, REV1, POLH, POLI, POLK, MGMT

Linked pathways: DNA repair pathways; Mismatch repair (MMR); Nucleotide excision repair (NER); Base excision repair (BER); Homologous recombination repair (HR); Non-homologous end joining (NHEJ)
Notes on components:
- [Mismatch repair (MMR)]: Wikipathway reference: WP531
- [Nucleotide excision repair (NER)]: Wikipathway reference: WP4753
- [Base excision repair (BER)]: Wikipathway reference: WP4752
- [Homologous recombination repair (HR)]: Wikipathway reference: WP186
- [Non-homologous end joining (NHEJ)]: Wikipathway reference: WP438
- XRS2: S. Cerevisiae: YDR369C
Literature for components:
- Fanconi Anemia Pathway (FA): PMID 20713514
- Trans-lesion synthesis (TLS): PMID 23838442
- Alternative end-joining (Alt-EJ): PMID 23565119
References:
- Kee Y et al. (2010) Expanded roles of the Fanconi anemia pathway in preserving genomic stability. Genes Dev. PMID 20713514
- Kciuk M et al. (2020) Advances in DNA Repair-Emerging Players in the Arena of Eukaryotic DNA Repair. Int J Mol Sci. PMID 32486270
- Klinakis A et al. (2020) Targeting DNA repair in cancer: current state and novel approaches. Cell Mol Life Sci. PMID 31612241
- Decottignies A (2013) Alternative end-joining mechanisms: a historical perspective. Front Genet. PMID 23565119
- Goodman MF et al. (2013) Translesion DNA polymerases. Cold Spring Harb Perspect Biol. PMID 23838442